EC 3.4.16.4, serine-type D-Ala-D-Ala carboxypeptidase (SABIO-RK enzyme)
Other names: DD-peptidase; D-alanyl-D-alanine-carboxypeptidase; D-alanyl-D-alanine-cleaving-peptidase; D-alanyl-D-alanine-cleaving peptidase; DD-transpeptidase; D-alanine carboxypeptidase; DD-carboxypeptidase; D-alanyl carboxypeptidase
Class: Hydrolases > Acting on peptide bonds (peptide hydrolases) > Serine-type carboxypeptidases

Reactions measured:
- H2O + (Ac)2-L-Lys-D-Ala-D-Ala <-> D-Alanine + (Ac)2-L-Lys-D-Ala
- H2O + Nalpha,Nepsilon-Diacetyl-L-Lys-D-Ala-D-Ala <-> D-Alanine + Nalpha,Nepsilon-Diacetyl-L-Lys-D-Ala
- H2O + Nalpha-(beta-1,4 acetylglucosaminyl-N-acetylmuramyl-L-alanyl-D-isoglutaminyl)-Nepsilon-(D-isoasparaginyl)L-Lys-D-Ala-D-Ala <-> D-Alanine + Nalpha-(beta-1,4-acetylglucosaminyl-N-acteylmuramyl-L-alanyl-D-isoglutaminyl)-Nepsilon-(D-isoasparaginyl)-L-lysyl-D-Ala
- H2O + Acetyl-L-Ala-D-Glu-L-Lys(Ac)-D-Ala-D-Ala <-> D-Alanine + Acetyl-L-Ala-D-Glu-L-Lys(Ac)-D-Ala
- H2O + Carboxymethylbenzoylaminothioacetate <-> Hippurate + Thioglycolate
- H2O + Phenyl-lactyl benzoylaminoacetate <-> Hippurate + Phenyllactate
- H2O + UDP-acetylmuramyl-Ala-Glu-Dap-Ala-Ala <-> Alanine + UDP-acetylmuramyl-Ala-Glu-Dap-Ala
- H2O + Nalpha-Acetyl-L-Lys-D-Ala-D-Ala <-> D-Alanine + Nalpha-Acetyl-L-Lys-D-Ala
- H2O + Nalpha-Acetyl-L-Lys-D-Ala-D-thiolactate <-> Thiolactate + Nalpha-Acetyl-L-Lys-D-Ala
- H2O + Benzoyl-Gly-thioglycolate <-> Hippurate + Thioglycolate
- H2O + Benzoyl-D-Ala-thioglycolate <-> Thioglycolate + Benzoyl-D-alanine